# IGFBP3
Type: protein
Organism: Homo sapiens
Identifier: P17936
Protein name: Insulin-like growth factor-binding protein 3

Curated causal relations that act on it:
- CSNK2A1 (Casein kinase II subunit alpha) stabilizes IGFBP3 by phosphorylation at Ser138 (PPAPGNAsESEEDRS), Ser140 (APGNASEsEEDRSAG).
  Evidence (PMID 10650937; Homo sapiens, MCF-7 cell): The importance of Ser111 and Ser113 as targets for CK2 has also been shown in our laboratory, as mutation of either residue to alanine caused a major decrease in IGFBP-3 phosphorylation by this enzyme in vitro   These results indicate that IGFBP-3 interaction with acid-labile subunit and with the cell surface, both of which involve basic carboxyl-terminal residues, may be modulated by phosphorylation. Relative resistance to proteolysis and poor binding to cells suggest that CK2-phospho-IGFBP-3 may be a significant inhibitor of IGF activity in the extracellular environment.
- SND1 (Staphylococcal nuclease domain-containing protein 1) increases the expression of IGFBP3 by transcriptional regulation (indirect).
  Evidence (PMID 23878061; Homo sapiens): Therefore, we concluded that SND1 could affect SMMC-7721 cells proliferation by regulating IGFBP3 expression and IGF signaling pathway.
- MECP2 (Methyl-CpG-binding protein 2) represses the expression of IGFBP3 by transcriptional regulation (indirect).
  Evidence (PMID 17278996; Homo sapiens, brain): We found that MeCP2 directly regulates expression of insulin-like growth factor binding protein 3 (IGFBP3) gene in human and mouse brains. IGFBP3 overexpression was observed in the brains of mecp2-null mice and human RTT patients using real-time quantitative polymerase chain reaction and Western blot analyses.